Ortholog: protein transport protein SEC31
KEGG ortholog K14005
Symbol: SEC31

Pathways
* Protein processing in endoplasmic reticulum (map04141)

Diseases
* Neurodevelopmental disorder with microcephaly (H02461)
* Halperin-Birk syndrome (H03035)

Functional classification
* KEGG Orthology (KO) > Brite Hierarchies > Protein families: genetic information processing > Membrane trafficking
* KEGG Orthology (KO) > Brite Hierarchies > Protein families: signaling and cellular processes > Secretion system
* Membrane trafficking > Endoplasmic reticulum (ER) - Golgi transport > Forward pathways > Coat protein complex II (COP-II)
* Secretion system > Sec (secretion) system > Eukaryotic Sec-SRP protein

Genes in model organisms
* Homo sapiens (human): SEC31A, SEC31B
* Mus musculus (house mouse): Sec31b, Sec31a
* Drosophila melanogaster (fruit fly): Sec31
* Saccharomyces cerevisiae (budding yeast): SEC31
* Arabidopsis thaliana (thale cress): AT1G18830, AT3G63460
* Rattus norvegicus (rat): Sec31b, Sec31a
* Danio rerio (zebrafish): sec31b, sec31a
* Schizosaccharomyces pombe (fission yeast): sec31
* Oryza sativa japonica (Japanese rice): 4344154

Cross-references
* TC: 3.A.5.9

References
* Lederkremer GZ et al. Structure of the Sec23p/24p and Sec13p/31p complexes of COPII. Proc Natl Acad Sci U S A 98:10704-9 (2001) doi:10.1073/pnas.191359398
* Tang BL et al. Mammalian homologues of yeast sec31p. An ubiquitously expressed form is localized to endoplasmic reticulum (ER) exit sites and is essential for ER-Golgi transport. J Biol Chem 275:13597-604 (2000) doi:10.1074/jbc.275.18.13597
